Organism: Encephalitozoon cuniculi (strain GB-M1) (Microsporidian parasite)

Member: Deoxyhypusine synthase, gene DYS1 (ECU09_0910), UniProt Q8SQN2, EC 2.5.1.46
  [eIF5A protein]-L-lysine + spermidine = [eIF5A protein]-deoxyhypusine + propane-1,3-diamine [RHEA:33299]
  Cofactors: NAD(+)
  Function: Catalyzes the NAD-dependent oxidative cleavage of spermidine and the subsequent transfer of the butylamine moiety of spermidine to the epsilon-amino group of a specific lysine residue of the eIF-5A precursor protein to form the intermediate deoxyhypusine residue.
Member: Deoxyhypusine hydroxylase, gene LIA1 (ECU06_1490), UniProt Q8SV71, EC 1.14.99.29
  [eIF5A protein]-deoxyhypusine + AH2 + O2 = [eIF5A protein]-hypusine + A + H2O [RHEA:14101]
  Cofactors: Fe(2+)
  Location: Cytoplasm. Nucleus
  Evidence for the pathway: by sequence model

Pathway: eIF5A hypusination (protein modification) in Encephalitozoon cuniculi (strain GB-M1) (Microsporidian parasite).
